TET2 (tet oncogene family member 2)
Signalling relations curated in SPIKE. Organism: Homo sapiens.

- Interacts with: TBC1D4 (Y2H) [PMID 12421765, 17145710]